Automatic matches of the figure's words to Homo sapiens gene names (unchecked): CD44, GPI, HYAL2

Caption: Hyal2 translocation is required for the degradation of extracellular hyaluronan. In a quiescent state, the Hyal2 molecule in myeloid cells resides predominantly in intracellular space (A). However, activation of the CD44 signaling pathway results in translocation of Hyal2 to the cellular membrane, enabling the degradation of extracellular HA (B). Depicted yellow crosses indicate the activated status of the enzyme Hyal2.
Paper: Deregulated hyaluronan metabolism in the tumor microenvironment drives cancer inflammation and tumor-associated immune suppression. William Donelan, et al. Front Immunol. 2022;13:971278. PMC9550864, F2
Pathway figure: Deregulated hyaluronan metabolism in the tumor microenvironment drives cancer inflammation and tumor-associated immune suppression
